# CCAR2 (cell cycle and apoptosis regulator 2)

Organism: Homo sapiens
Source: PhosphoSitePlus regulatory sites

Modified sites with a known effect (4):
- K112 acetylation: AVPWNAVkVQTLSNQ | domain S1-like | function: molecular association, regulation | process: apoptosis, induced; transcription, inhibited | protein binding: SIRT1 (disrupted) | PMID 23892437; 24126058
- K215 acetylation: GGEPWGAkKPRHDLP | function: molecular association, regulation; intracellular localization | process: apoptosis, induced; transcription, inhibited | protein binding: SIRT1 (disrupted) | PMID 23892437; 24126058
- T454 phosphorylation: AAEAAPPtQEAQGET | domain DBC1 | function: molecular association, regulation; activity, inhibited | protein binding: SIRT1 (induced) | note: inhibits SIRT1 | PMID 25361978
- K591 sumoylation: TKEEEAIkEEVVKEP | function: molecular association, regulation | process: apoptosis, induced | protein binding: p53 (induced) | note: sensitizes lens epithelial cells to oxidative stress-induced apoptosis;  p53 overexpression overrides the effect of DBC1 absence in promoting oxidative stress-induced apoptosis | PMID 37683133

Protein type: Apoptosis; Mitochondrial; Nuclear receptor co-regulator; RNA-binding; Tumor suppressor
UniProt: Q8N163
